Pathway figure: New Insights into Hippo/YAP Signaling in Fibrotic Diseases
Paper: New Insights into Hippo/YAP Signaling in Fibrotic Diseases. Masum M. Mia, et al. Cells. 2022 Jul;11(13):2065. PMC9265296, F1
Possible Homo sapiens genes, matched automatically to the figure's text: MST1, SAV1, LATS1, TEAD1, TEAD4
Possible Mus musculus genes, matched automatically to the figure's text: Mst1, Sav1, Lats1, Tead1, Tead4

Caption: Graphical demonstration of the Hippo signaling pathway. Various physiological and pathological signals can induce the Hippo signaling pathway. In mammals, the core elements of the Hippo pathway mainly consist of serine/threonine kinases, transcriptional factors, and their cofactors. The transcriptional factors Yes-associated protein (YAP) and its coactivator PDZ-binding motif (TAZ/WWTR1) are the key effectors of the Hippo pathway. After physiological or pathological stimuli, sterile 20-like protein kinase (MST1/2) interacts, phosphorylates, and forms complexes with the adaptor protein Salvador 1 (SAV1), which phosphorylates large tumor suppressor (LATS1/2) and LATS1/2-interacting protein MOB kinase activator 1 (MOB1). The phosphorylated LATS1/2–MOB1 complex then phosphorylates YAP and TAZ, which promotes cytoplasmic retention or polyubiquitination and consequent degradation of YAP/TAZ by proteasomes during autophagy. However, dephosphorylation of upstream kinases leads to the nuclear translocation of YAP and TAZ, where they can interact with various transcription factors including TEA domain DNA-binding family members (TEAD1–4) and regulate the expression of Hippo pathway target genes such as Ctgf and Cyr61.
